Ortholog: 25/26-hydroxycholesterol 7alpha-hydroxylase
KEGG ortholog K07430
Symbol: CYP7B
EC: 1.14.14.29

## Reactions catalysed
25-Hydroxycholesterol + [Reduced NADPH---hemoprotein reductase] + Oxygen <=> Cholest-5-ene-3beta,7alpha,25-triol + [Oxidized NADPH---hemoprotein reductase] + H2O (R07209)
Cholest-5-ene-3beta,26-diol + [Reduced NADPH---hemoprotein reductase] + Oxygen <=> 7alpha,27-Dihydroxycholesterol + [Oxidized NADPH---hemoprotein reductase] + H2O (R07372)
3beta-Hydroxy-5-cholestenoate + Oxygen + NADPH + H+ <=> 3beta,7alpha-Dihydroxy-5-cholestenoate + NADP+ + H2O (R08727)
Pregnenolone + NADPH + H+ + Oxygen <=> 7alpha-Hydroxypregnenolone + NADP+ + H2O (R08943)

## Pathways
Primary bile acid biosynthesis (map00120)
Steroid hormone biosynthesis (map00140)

## Diseases
Hereditary spastic paraplegia (H00266)
Congenital bile acid synthesis defect (H00628)

## Functional classification
KEGG Orthology (KO) > Brite Hierarchies > Protein families: metabolism > Cytochrome P450
Enzymes > 1. Oxidoreductases > 1.14  Acting on paired donors, with incorporation or reduction of molecular oxygen > 1.14.14  With reduced flavin or flavoprotein as one donor, and incorporation of one atom of oxygen into the other donor > 1.14.14.29  25/26-hydroxycholesterol 7alpha-hydroxylase
Cytochrome P450 > Cytochrome P450, animal type > CYP7 family

## Genes in model organisms
Homo sapiens (human): CYP7B1
Mus musculus (house mouse): Cyp7b1
Rattus norvegicus (rat): Cyp7b1
Danio rerio (zebrafish): cyp7b1

## Cross-references
GO: 0008396

## References
Wu Z et al. Structure and functions of human oxysterol 7alpha-hydroxylase cDNAs and gene CYP7B1. J Lipid Res 40:2195-203 (1999) PMID:10588945 [CYP7B1]
Ren S et al. Regulation of oxysterol 7alpha-hydroxylase (CYP7B1) in the rat. Metabolism 52:636-42 (2003) PMID:12759897 [CYP7B1]
